Regulation of reversed fork processing by ATM
ATM promotes reversed fork processing during DNA interstrand cross-link repair. Maria Altshuller, et al. bioRxiv. 2025 Oct 09;NA(NA). PMC12632361, F6

See main text for details. Fork reversal (i) generates a regressed arm that activates ATM. ATM activation directly or indirectly stimulates nascent strand resection by EXO1 and DNA2-WRN. PP2A suppresses ATM activation to constrain resection. Following ICL unhooking by the FA pathway (ii), fork restoration (iii) enables completion of replication and repair. Potential mechanisms by which resection could promote fork restoration are shown
